(Gal)1 (GalNAc)2 (Glc)1 (*)2
KEGG glycan G11472

Properties:
  Composition: (Gal)1 (GalNAc)2 (Glc)1 (*)2

Cross-references:
  GlyTouCan: G99062LQ
  JCGGDB: JCGG-STR017055

References:
  Kondakova AN et al. New structures of the O-specific polysaccharides of Proteus. 2. Polysaccharides containing O-acetyl groups. Biochemistry (Mosc) 67:201-11 (2002) PMID:11952416
